Lypd8l (MGI:MGI:1925604)
GO-CAM causal activity model. Organism: Mus musculus.

Annotated activities:
- Lypd8l has no recorded molecular function [no data found: GO_REF:0000015]
- Lypd8l acts causally upstream of or within response to bacterium [expression pattern: PMID 23012479]
Other statements:
- Lypd8l has no recorded location [no data found: GO_REF:0000015]